Equation: zeatin + O-acetyl-L-serine = L-lupinate + acetate + H(+)
Left side:
- zeatin: CHEBI:15333; formula C10H13N5O, charge 0; SMILES CC(=CCNc1ncnc2[nH]cnc12)CO
- O-acetyl-L-serine [O-acetyl-L-serine zwitterion]: CHEBI:58340; formula C5H9NO4, charge 0; SMILES CC(=O)OC[C@H]([NH3+])C(=O)[O-]
Right side:
- L-lupinate [L-lupinic acid zwitterion]: CHEBI:58927; formula C13H18N6O3, charge 0; SMILES C/C(=C\CNc1ncnc2c1ncn2C[C@H]([NH3+])C(=O)[O-])CO
- acetate: CHEBI:30089; formula C2H3O2, charge -1; SMILES CC(=O)[O-]
- H(+) [hydron]: CHEBI:15378; formula H, charge 1; SMILES [H+]
Reaction SMILES (left to right): [H]C(CNC1=C2N=CNC2=NC=N1)=C(C)CO.CC(=O)OC[C@H]([NH3+])C(=O)[O-]>>C/C(=C\CNC1=NC=NC2=C1N=CN2C[C@H]([NH3+])C(=O)[O-])CO.CC(=O)[O-].[H+]
Status: approved, chemically balanced.

Enzyme classification: EC 2.5.1.50, zeatin 9-aminocarboxyethyltransferase
Gene Ontology function: GO:0050447 zeatin 9-aminocarboxyethyltransferase activity
Cross-references: MetaCyc BETA-9-CYTOKININ-ALANINE-SYNTHASE-RXN; KEGG R03133
Comment: Published in: Entsch, B., Parker, C.W. and Letham, D.S. An enzyme from lupin seeds forming alanine derivatives of cytokinins. Phytochemistry 22 (1983) 375–381.
Rhea entry RHEA:17333.
